Possible Homo sapiens genes, matched automatically to the figure's text: PTEN, ALOX5, MTOR, CTNNB1

Caption: In LSCs, BCR-ABL activates multiple signaling pathways that are normally activated by a receptor tyrosine kinase (RTK). In particular, the PI3K and Wnt/β-catenin pathways are critically involved. The novel Alox5 pathway we identified plays a specific role in LSCs but not normal HSCs (see the text for detail), and this pathway may interacts with the tumor suppressor gene Pten. The functional relationship between Alox5 and Pten is an important research topic that needs to be studied further.
Paper: Role of Pten in leukemia stem cells. Cong Peng, et al. Oncotarget. 2010 Jun;1(2):156-160. PMC3157706, F1
Pathway figure: Molecular pathways in LSCs of CML
